Organism: Homo sapiens
Source: PhosphoSitePlus regulatory sites

Modified sites with a known effect (2):
- T157 phosphorylation: VLCVLATtDRRRRDL | domain MIP | function: activity, induced; intracellular localization | note: T157A/T239A double mutation inhibits AQP1 translocation to the plasma membrane following hypotonic exposure; phosphorylation by PKC increases ion currents and water permability of AQP1. | PMID 17522053; 22334691
- T239 phosphorylation: APRSSDLtDRVKVWT | function: activity, induced; intracellular localization | note: T157A/T239A double mutation inhibits AQP1 translocation to the plasma membrane following hypotonic exposure; phosphorylation by PKC increases ion currents and water permability of AQP1. | PMID 17522053; 22334691

Protein: AQP1 (aquaporin 1 (Colton blood group))
Protein type: Membrane protein, integral; Membrane protein, multi-pass; Transporter; Transporter, aquaporin family
UniProt: P29972
